arabidopsis histidine kinase 2/3/4 (cytokinin receptor)
KEGG ortholog K14489
Symbol: AHK2_3_4
EC: 2.7.13.3

Pathways:
  Plant hormone signal transduction (map04075)

Functional classification:
  Enzymes > 2. Transferases > 2.7  Transferring phosphorus-containing groups > 2.7.13  Protein-histidine kinases > 2.7.13.3  histidine kinase

Genes in model organisms:
  Arabidopsis thaliana (thale cress): HK3, WOL, HK2
  Oryza sativa japonica (Japanese rice): HK4, HK5, HK3

Cross-references:
  GO: 0000155 0000156 0009884

References:
  Ueguchi C et al. Novel family of sensor histidine kinase genes in Arabidopsis thaliana. Plant Cell Physiol 42:231-5 (2001) doi:10.1093/pcp/pce015
  Yamada H et al. The Arabidopsis AHK4 histidine kinase is a cytokinin-binding receptor that transduces cytokinin signals across the membrane. Plant Cell Physiol 42:1017-23 (2001) doi:10.1093/pcp/pce127
  Suzuki T et al. The Arabidopsis sensor His-kinase, AHk4, can respond to cytokinins. Plant Cell Physiol 42:107-13 (2001) doi:10.1093/pcp/pce037
